SPP1 (Homo sapiens): relations recorded in Comparative Toxicogenomics Database
This database curates links between chemicals and genes. Its gene-to-gene pairs are inferred by rule, often only because both genes are linked to the same chemical, so the cited papers may not show a direct effect.

SPP1 has its expression controlled by BMP2; CTNNB1 [PMID 26478571]; DKK1 [PMID 26478571]; FOS [PMID 17360982]; IL6; JUN [PMID 17360982]; NAT10 [PMID 35877022]; NFE2L2 [PMID 27562236]; NOG [PMID 27188386]; PARG [PMID 22940495]; PPARA [PMID 17360982]; PPARG [PMID 11426586]; PRKD2 [PMID 36740185]; TNF.
SPP1 has its state changed by AKR1C3 [PMID 21910479, 33491125]; AKR7A2 [PMID 21910479, 33491125]; ALB [PMID 11961005, 33491125]; ALOX5 [PMID 10698703, 33491125]; AOC3 [PMID 16081681, 33491125]; APP [PMID 12192006, 24276282, 33491125]; ATP7A [PMID 29058724, 33491125]; CAT [PMID 7491977, 9825118, 11297530, 11641398, 18930813, 19231354 and 7 more]; CSF2 [PMID 33491125, 37871686]; CYP1A1 [PMID 25061110, 33491125]; CYP1A2 [PMID 25061110, 33491125]; CYP2C9 [PMID 25061110, 33491125]; CYP2D6 [PMID 25061110, 33491125]; CYP2E1 [PMID 25061110, 33491125]; CYP3A4 [PMID 25061110, 33491125]; CYP4A11 [PMID 25061110, 33491125]; DCXR [PMID 28595002, 33491125]; GEMIN4 [PMID 25216247]; GPX1 [PMID 8824885, 33491125]; HTN3 [PMID 18975018, 33491125]; IAPP [PMID 23793354, 33491125]; IFNG [PMID 24518246, 33491125]; IGF1 [PMID 22843358, 33491125]; IL13 [PMID 24518246, 33491125]; IL1B [PMID 10802230, 33491125].
SPP1 has its state changed by INS [PMID 22031853, 33491125]; NQO1 [PMID 9343371, 15044633, 33491125]; POR [PMID 20561902, 21215309, 25061110, 27558805, 29058724, 33491125]; PRDX1 [PMID 33491125]; PRKCD [PMID 25523949, 33491125]; PRNP [PMID 17112476, 33491125]; SIRT6 [PMID 33491125, 36356655]; SLC45A4 [PMID 29058724, 33491125]; SNCA [PMID 33491125]; SOD1 [PMID 8824885, 33491125]; SOD2 [PMID 10464329, 11297530, 12538496, 16162655, 16910777, 18930813 and 5 more]; TNF [PMID 7534305, 9374527, 10802230, 12723939, 19608869, 20978231 and 1 more]; VEGFA [PMID 31162603, 33491125].
SPP1 is affected by 1-methylphenanthrene [PMID 17690111]; 1-naphthyl isothiocyanate [PMID 27344345]; 1-nitropyrene [PMID 19428942]; 17alpha-ethynylestradiol [PMID 20170705]; 17beta-estradiol [PMID 15289156, 20106945, 20226447, 20660070, 31646340, 32622090]; 2,2',4,4',5,5'-hexachlorobiphenyl [PMID 20959002, 23146750]; 2,2',4,4'-Tetrabromodiphenyl ether [PMID 23146750, 27291303, 31173147]; 2,2',5,5'-tetrachlorobiphenyl [PMID 36804509]; 2,3,7,8-tetrachlorodibenzodioxine [PMID 17975115, 20106945, 20959002, 21570461, 21632981, 22298810 and 4 more]; 2,3-dimethoxynaphthalene-1,4-dione [PMID 17547211]; 2,4-di-tert-butylphenol [PMID 36682590]; 2-(2-amino-3-methoxyphenyl)chromen-4-one [PMID 22019892, 38000455]; 2-Hydroxy-6-(8,11,14-pentadecatrienyl)benzoic acid [PMID 24819975]; 2-palmitoylglycerol [PMID 37199045]; 3,3',4,4',5-pentachlorobiphenyl [PMID 21703328, 23146750, 28973690, 37080397]; 3-aminobenzamide [PMID 15670817]; 8-Br-cAMP [PMID 22079614]; 9-cis-retinoic acid [PMID 11139446, 16392701]; Arsenic Trioxide [PMID 15894607, 20471514]; CGP 52608 [PMID 28238834]; Clofop [PMID 17360982]; DDT [PMID 25014179]; FR900359 [PMID 37730182]; Falecalcitriol [PMID 12016462]; Ginkgoic acid [PMID 24819975].
SPP1 is affected by Glucose [PMID 32643284, 38000455]; L-ascorbic acid [PMID 17692823, 36682590]; L-ascorbic acid 2-phosphate [PMID 22940495]; Mercury [PMID 17547211]; N(alpha)-methyl-L-tryptophan [PMID 31054353]; N-nitrosodimethylamine [PMID 17547211]; Nicotine [PMID 11425648]; O-methyleugenol [PMID 32234424]; Phosphorus [PMID 17715259]; Resveratrol [PMID 16267019, 21745208, 24145091]; SWINHOLIDE A [PMID 19026636]; Salinomycin [PMID 19682730]; Silver [PMID 28959546]; Tungsten carbide [PMID 18078969]; U0126 [PMID 36740185, 37562720]; Zinc deficiency [PMID 16979875]; acetaldehyde [PMID 18703563]; aflatoxin B1 [PMID 22484513, 25378103, 27153756]; all-trans-retinoic acid [PMID 15498508, 15894607, 16392701, 16889531, 17198874, 18703560 and 3 more]; aluminium oxide [PMID 19464052, 25216247]; anthra[1,9-cd]pyrazol-6(2H)-one [PMID 31051157]; aristolochic acid A [PMID 33212167]; arsenite(3-) [PMID 31646340, 33053406]; asbestos [PMID 16221779]; aucubin [PMID 29408431].
SPP1 is affected by benzo[a]pyrene [PMID 16269432, 17690111, 18711122, 21569818, 22228805, 22316170 and 3 more]; benzo[b]fluoranthene [PMID 17690111, 18711122]; berberine [PMID 26478571]; beta-naphthoflavone [PMID 32858204]; bezafibrate [PMID 17360982]; bis(2-chloroethyl) sulfide [PMID 15674843, 15674844, 18988085, 33491125]; bis(2-ethylhexyl) phthalate [PMID 28412506, 31163220]; bisphenol A [PMID 20170705, 21786754, 25181051, 29718440, 30903817, 30951980 and 3 more]; bortezomib [PMID 20471514, 25913414]; butyric acid [PMID 37414240]; cadmium atom [PMID 17327700, 17547211, 29741670, 31646340]; cadmium dichloride [PMID 17327700, 17547211, 22019892, 33722575]; caffeine [PMID 35688186]; calciol [PMID 17692823, 22940495]; calcitriol [PMID 12016462, 16267019, 16889531, 26485663]; cannabidiol [PMID 32656944, 33872753, 34302491]; carbamazepine [PMID 25979313]; chitosan [PMID 25246786]; chlorpromazine [PMID 27344345]; cisplatin [PMID 11099651, 22023808, 27392435]; clozapine [PMID 17346280]; cobalt atom [PMID 18078969]; cobalt dichloride [PMID 19376846, 24386269, 26054564]; copper(II) sulfate [PMID 19549813]; crocidolite asbestos [PMID 21570478].
SPP1 is affected by cyclosporin A [PMID 20106945, 21865292, 23558518, 25562108, 27989131, 30008028 and 2 more]; deoxynivalenol [PMID 27757495]; dexamethasone [PMID 19853017, 22940495, 36682590]; diallyl trisulfide [PMID 34995734]; dibenz[a,h]anthracene [PMID 17690111, 18711122]; diethylstilbestrol [PMID 18597071, 19391684, 36621641]; dioxygen [PMID 24236059]; diuron [PMID 35967413]; dorsomorphin [PMID 27188386]; doxorubicin [PMID 17888722, 29803840]; entinostat [PMID 26272509, 27188386]; estrogen [PMID 25014179]; ethanol [PMID 18703563, 31059573, 31887396, 33645892]; fluoranthene [PMID 17690111]; fluoride salt [PMID 29800643]; fulvestrant [PMID 31646340]; gadolinium atom [PMID 34878122]; gemcitabine [PMID 17039268]; glycerol 1-phosphate [PMID 36682590]; glycerol 2-phosphate [PMID 17692823, 22940495]; hydrogen peroxide [PMID 33491125]; iron(2+) sulfate (anhydrous) [PMID 19428942]; isoniazide [PMID 30008028]; isonicotinamide [PMID 21745208]; isotretinoin [PMID 18769122].
SPP1 is affected by ivermectin [PMID 32959892]; jaspamide [PMID 19026636]; kojic acid [PMID 16595896]; lead diacetate [PMID 27562236, 30312686]; lead(0) [PMID 28903495]; lipopolysaccharide [PMID 25216247]; magnesium atom [PMID 10397942]; medroxyprogesterone acetate [PMID 20843944]; melatonin [PMID 38000455]; mercury dibromide [PMID 26272509, 27188386]; mercury dichloride [PMID 11274264, 26272509, 27188386]; methylmercury chloride [PMID 23179753, 23458150, 26272509, 27188386, 28001369]; myo-inositol hexakisphosphate [PMID 38000455]; naringin [PMID 18495116, 24915843]; nickel atom [PMID 12540486, 24768652, 25583101]; nickel dichloride [PMID 17547211]; nitroprusside [PMID 22543296]; ochratoxin A [PMID 18308701, 30008028, 30449730, 33722575, 33905761]; oxalic acid [PMID 24145091, 37414240]; ozone [PMID 12763052, 16716893, 25658374, 26035830, 27106289, 31476115 and 3 more]; p-chloromercuribenzoic acid [PMID 26272509, 27188386]; panobinostat [PMID 26272509, 27188386]; paracetamol [PMID 29067470]; paraquat [PMID 26345256, 32680482, 34681664, 35182771]; paricalcitol [PMID 17715259].
SPP1 is affected by perfluorobutyric acid [PMID 36251517]; perfluorooctane-1-sulfonic acid [PMID 30738844]; perfluorooctanoic acid [PMID 36251517]; phenobarbital [PMID 19084549]; phenylmercury acetate [PMID 26272509, 27188386]; phorbol 13-acetate 12-myristate [PMID 11426586, 16979875, 17360982, 37562720]; pirinixic acid [PMID 17360982]; piroxicam [PMID 21858171]; polychlorobiphenyl [PMID 21334430]; potassium bromate [PMID 23588252, 30008028]; progesterone [PMID 20226447, 20660070]; protein kinase inhibitor [PMID 28003376]; quercetin [PMID 16996034, 20596804, 21632981, 26053266]; raloxifene hydrochloride [PMID 14699072]; silicon dioxide [PMID 19428942]; simvastatin [PMID 21109955]; sirolimus [PMID 31051157]; sodium arsenite [PMID 20179202, 25493608, 29301061, 32844245, 36089002]; strontium atom [PMID 16886220]; succimer [PMID 26378955]; sulfaphenazole [PMID 37414240]; sulforaphane [PMID 26833863, 27562236]; tamibarotene [PMID 15498508]; tamoxifen [PMID 14699072, 19155303]; temozolomide [PMID 31758290].
SPP1 is affected by tetrathiomolybdate(2-) [PMID 37290678]; transplatin [PMID 11099651]; trichostatin A [PMID 24935251, 26272509, 27188386]; triclosan [PMID 34681664]; troglitazone [PMID 11426586, 19122273, 21515302, 25572481]; tubocurarine [PMID 11425648]; uranium atom [PMID 21324525]; urethane [PMID 28818685]; valproic acid [PMID 17292431, 23179753, 23527032, 24383497, 24935251, 25979313 and 4 more]; vorinostat [PMID 26272509]; zinc dichloride [PMID 19428942].
SPP1 is in a complex with EEF1A1; FOS; JUN; RORA.